Candidate Homo sapiens genes, from OCR of the figure and alias matching: GAPDH, FAS, PDC, OTP

Caption: Green indicates that the transcription of the gene encoding the enzyme related to this reaction was downregulated under anaerobic conditions. Red indicates upregulated under anaerobic conditions.
Paper: Bacterial cellulose synthesis mechanism of facultative anaerobe Enterobacter sp. FY-07. Kaihua Ji, et al. Sci Rep. 2016;6:21863. PMC4766428, F2
Pathway figure: Bacterial cellulose synthesis mechanism of facultative anaerobe Enterobacter sp. FY-07
